Organism: Homo sapiens

Regulation collected from pathway and interaction resources:
1. ATM (Serine-protein kinase ATM) acts on [this gene product] [SPIKE; PMID 17525332]
2. ATR (Serine/threonine-protein kinase ATR) acts on [this gene product] [SPIKE; PMID 17478428]
3. CDK2 (Cyclin-dependent kinase 2) acts on [this gene product] [HPRD, NetworKIN, PhosphoSite, iPTMnet, phosphoELM; PMID 17570479]
4. Signalling regulators without a cited paper, each acts on [this gene product]: CDK1 [HPRD, PhosphoSite, iPTMnet, phosphoELM]
5. FOXP3 (Forkhead box protein P3) regulates transcription of [this gene product] [HTRIdb; PMID 20554955]
6. hsa-miR-27a targets the mRNA of [this gene product] [miRTarBase; PMID 23451058]
7. Phosphorylation at Ser1369 by CDK2 [HPRD, PhosphoSite]
8. Phosphorylation at Thr1370 by CDK1 [HPRD, PhosphoSite, phosphoELM]; CDK2 [HPRD, PhosphoSite, phosphoELM]
9. Binding partners, no direction known: BRCA2 [HINT, IntAct, Lit-BM-17; PMID 22293751, 27924011]; RAD21 [HINT, IntAct, SPIKE; PMID 15855230, 17112726, 17113138, 22293751, 26496610, 33961781, 35271311]; SMC3 [HINT, IntAct; PMID 15855230, 17113138, 17349791, 22293751]; STAG1 [HINT, IntAct, SPIKE; PMID 15855230, 17113138, 29867216, 35271311]; STAG2 [HINT, IntAct, SPIKE; PMID 15855230, 17113138, 29867216, 35271311]; WAPL [HINT, IntAct, SPIKE; PMID 17112726, 17113138]

Intercellular roles and location: intracellular

Target: PDS5B
Identifier: Q9NTI5
Protein name: Sister chromatid cohesion protein PDS5 homolog B